Regulation of embryonic stem cell self-renewal and pluripotency by leukaemia inhibitory factor
Regulation of embryonic stem cell self-renewal and pluripotency by leukaemia inhibitory factor. Hiroyuki Hirai, et al. Biochem J. ;438(1):11-23. PMC3418323, Figure 5

. LIF/SHP2/MAPK signalling pathway.

Automatic matches of the figure's words to Homo sapiens gene names (unchecked): FGF4, LIF, JAK1, GRB2, NANOG, TBX3
